A drug

## Properties
* Formula: C11H12N4O3S
* Exact mass: 280.0630
* Mol weight: 280.31

## Efficacy
* Antibacterial, Folic acid biosynthesis inhibitor

## Targets
* dihydropteroate synthase

## Pathways of the targets
* Folate biosynthesis (ko00790)

## Class
* Antibacterial
* DG01787  Sulfonamide antibacterial
* DG01786  Long-acting sulfonamide

This drug is Sulfamonomethoxine (JAN/USAN/INN).
KEGG drug D01141
Also called: Daimeton (TN)

## Classification
* Drug groups > Antibacterial > DG01787  Sulfonamide antibacterial > DG01786  Long-acting sulfonamide > DG01204  Sulfamonomethoxine
* Antimicrobials > Antibacterials > Folic acid biosynthesis inhibitor > Long-acting sulfonamide

## Comment
* Sulfonamide
* Same as: C12540
* Chemical structure group: DG01204

## Cross-references
* CAS: 1220-83-3
* PubChem: 7848204
* PDB-CCD: K4Y[PDBj]
* LigandBox: D01141
* NIKKAJI: J4.537C
